microRNA: hsa-miR-190b
Species: Pan troglodytes
Database: miRTarBase
Content: experimentally tested microRNA to target interactions; genes are those of the organism named

Repressed targets with strong evidence (1):
- MTMR6 (myotubularin related protein 6): Luciferase reporter assay; PMID 24981450
